superpathway of photosynthetic hydrogen production

Organisms with evidence: Synechococcus elongatus PCC 7942 = FACHB-805, Synechocystis sp. PCC 6803 substr. Kazusa, Chlamydomonas reinhardtii, Arabidopsis thaliana, Synechocystis sp. PCC 6803, Saccharomyces cerevisiae, Escherichia coli K-12, Rhodospirillum rubrum, Methanosarcina barkeri, Pyrococcus furiosus, Caldanaerobacter subterraneus subsp. tengcongensis
Source: MetaCyc
The source copy stores no step order; order and directions below are inferred from shared metabolites.

Steps:
1. hν + 2 plastoquinone + 4 H+ [out] + 2 H2O => 2 plastoquinol + 4 H+ + oxygen (EC 1.10.3.9; PSII-RXN)
   enzyme: photosystem II [Synechococcus elongatus], encoded by psbA1 (Synpcc7942_0424) + psbD1 (Synpcc7942_0655) + psbE (Synpcc7942_1177) + psbF (Synpcc7942_1176) + psbB (Synpcc7942_0697) + psbC (Synpcc7942_0656) + psbH (Synpcc7942_0225) + psbM (Synpcc7942_0699) + psbN (Synpcc7942_0224) + psbO (Synpcc7942_0294) + psbT (Synpcc7942_0696) + psbU (Synpcc7942_1882) + psbI (Synpcc7942_1705) + psbJ (Synpcc7942_1174) + psbK (Synpcc7942_0456) + psbL (Synpcc7942_1175) + psbV (Synpcc7942_2010) + psbX (Synpcc7942_2016)
   enzyme: photosystem II [Synechocystis sp. PCC 6803 substr. Kazusa], encoded by psbX (sml0002) + psb28 (sll1398) + psbV (sll0258) + psbU (sll1194) + psbO (sll0427) + psbN (smr0009) + psbM (sml0003) + psbL (smr0007) + psbK (sml0005) + psbJ (smr0008) + psbI (sml0001) + psbH (ssl2598) + psbC (sll0851) + psbB (slr0906) + psbA1 (slr1181) + psbD (sll0849); cofactors: Fe2+, Ca2+
   enzyme: photosystem II [Chlamydomonas reinhardtii], encoded by Lhcb4 (Q93WD2) + PSBO (P12853) + PSBQ (P12852) + psbT (P37256) + psbM (P92277) + psbL (P32974) + psbJ (O19930) + psbH (P22666) + psbA (P07753) + psbD (P06007) + psbE (P48268) + psbB (P37255) + psbC (P10898) + psbK (P18263) + psbW (Q9SPI9) + psbZ (P92276)
   enzyme: photosystem II [Arabidopsis thaliana], encoded by PSBS (At1g44575) + PSBQ1 (At4g21280) + PPD1 (At4g15510) + PPD3 (At1g76450) + PPD4 (At1g77090) + PPD5 (At5g11450) + PPD6 (At3g56650) + psbI (AtCg00080) + psbH (AtCg00710) + psbE (AtCg00580) + psbC (AtCg00280) + psbB (AtCg00680) + PSBO1 (At5g66570) + PSBR (At1g79040) + PSBY (At1g67740) + ALB3 (At2g28800) + PSBW (At2g30570) + psbD (AtCg00270) + psbA (AtCg00020)
   follows step 3
2. hν + a reduced plastocyanin + an oxidized ferredoxin [iron-sulfur] cluster [out] => an oxidized plastocyanin + a reduced ferredoxin [iron-sulfur] cluster [out] (EC 1.97.1.12; RXN-15479)
   enzyme: photosystem I [Synechocystis sp. PCC 6803], encoded by psaK2 (sll0629) + psaM (smr0005) + psaL (slr1655) + psaK1 (ssr0390) + psaJ (sml0008) + psaL (smr0004) + psaF (sll0819) + psaE (ssr2831) + psaD (slr0737) + psaC (ssl0563) + psaA (slr1834) + psaB (slr1835); located in thylakoid membrane
   enzyme: ferredoxin oxidoreductase [Chlamydomonas reinhardtii], encoded by psaC (Q00914); located in chloroplast
   enzyme: photosystem I [Arabidopsis thaliana], encoded by PsaO (At1g08380) + PsaG (At1g55670) + PsaK (At1g30380) + PsaF (At1g31330) + PsaH1 (At3g16140) + PsaL (At4g12800) + psaE2 (At2g20260) + psaC (AtCg01060) + psaD1 (At4g02770) + psaA (AtCg00350) + psaB (AtCg00340); located in plastid
   enzyme: photosystem I [Synechococcus elongatus], encoded by psaL (Synpcc7942_2342) + psaK (Q31R80) + psaJ (Synpcc7942_1249) + psaI (P95823) + psaF (Q31NT9) + psaE (Synpcc7942_1322) + psaD (Q31PI7) + psaC (Synpcc7942_0535) + psaA (Synpcc7942_2049) + psaB (Synpcc7942_2048); located in thylakoid membrane
   enzyme: photosystem I [Chlamydomonas reinhardtii], encoded by PsaO (A8JCL6) + PsaL (A8IL32) + PsaK (P14225) + psaJ (P59777) + PsaI (A8IFG7) + PsaH (P13352) + PsaG (P14224) + PsaF (P12356) + PsaE (P12352) + PsaD (Q39615) + psaC (Q00914) + psaB (P09144) + psaA (P12154); located in chloroplast
   enzyme: photosystem I [Chlamydomonas reinhardtii], encoded by PsaN (Q9AXJ2); located in chloroplast thylakoid membrane
   enzyme: photosystem I, encoded by PsaN (P49107;P49107)
   follows step 3
3. a plastoquinol + 2 oxidized plastocyanin + 2 H+ [out] => a plastoquinone + 2 reduced plastocyanin + 4 H+ (EC 7.1.1.6; PLASTOQUINOL--PLASTOCYANIN-REDUCTASE-RXN)
   enzyme: plastoquinol-plastocyanin reductase [Chlamydomonas reinhardtii], encoded by petA (P23577) + petB (Q00471) + petD (P23230) + petG (Q08362) + petL (P50369) + PETN (CHLREDRAFT_177155) + petM (Q42496) + petC (P49728)
   enzyme: plastoquinol-plastocyanin reductase [Synechococcus elongatus], encoded by petC (Synpcc7942_1232) + petM (Synpcc7942_2426) + petD (Synpcc7942_2332) + petG (Synpcc7942_1479) + petN (Synpcc7942_0475) + petB (Synpcc7942_2331) + petA (Synpcc7942_1231)
   follows step 4, 1
4. a plastoquinone + NAD(P)H + H+ <=> a plastoquinol + NAD(P)+ (EC 1.6.5.2; RXN-12303)
   enzyme: NAD(P)H: plastoquinone dehydrogenase [Chlamydomonas reinhardtii], encoded by nda2 (A8JI60); cofactors: FMN; located in thylakoid membrane
5. NADP+ + H+ + 2 reduced ferredoxin [iron-sulfur] cluster <=> 2 oxidized ferredoxin [iron-sulfur] cluster + NADPH (EC 1.18.1.2; 1.18.1.2-RXN)
   enzyme: ferredoxin—NADP+ reductase [Saccharomyces cerevisiae], encoded by ARH1 (YDR376W)
   enzyme: ferredoxin-NADP oxidoreductase [Synechococcus elongatus], encoded by petH (Q31PL1); cofactors: FAD; located in thylakoid membrane
   enzyme: ferredoxin-NADP+ reductase [Escherichia coli], encoded by fpr (b3924); cofactors: FAD
6. H2 + 2 oxidized ferredoxin [iron-sulfur] cluster <=> 2 reduced ferredoxin [iron-sulfur] cluster + 2 H+ (EC 1.12.7.2; HYDROG-RXN)
   enzyme: Fe hydrogenase, gene not recorded; activated by Fe-hydrogenase assembly protein
   enzyme: hydrogenase [Rhodospirillum rubrum], encoded by cooH (P31895) + cooU (P72319) + cooX (P72318) + cooL (P72317) + cooK (P77937) + cooM (P72316)
   enzyme: Ech hydrogenase [Methanosarcina barkeri], encoded by echA (O59652) + echB (O59653) + echC (O59654) + echD (O59655) + echE (O59656) + echF (O59657); cofactors: a [4Fe-4S] iron-sulfur cluster, Ni2+
   enzyme: hydrogenase [Pyrococcus furiosus], encoded by mbhN (Q8U0Z4) + mbhM (Rru_A1562) + mbhL (mll1367) + mbhK (RF_0565) + mbhJ (Q9V0S7), mbhA, mbhB, mbhC, mbhD, mbhE, mbhF, mbhG, mbhH, mbhI
   enzyme: hydrogenase, encoded by HYDA1
   enzyme: hydrogenase [Caldanaerobacter subterraneus], encoded by echA, echB, echC, echD, echE, echF

Genes (104): psbA1, psbD1, psbE, psbF, psbB, psbC, psbH, psbM, psbN, psbO, psbT, psbU, psbI, psbJ, psbK, psbL, psbV, psbX, psb28, psbD, Lhcb4, PSBO, PSBQ, psbA, psbW, psbZ, PSBS, PSBQ1, PPD1, PPD3, PPD4, PPD5, PPD6, PSBO1, PSBR, PSBY, ALB3, PSBW, psaK2, psaM, psaL, psaK1, psaJ, psaF, psaE, psaD, psaC, psaA, psaB, PsaO, PsaG, PsaK, PsaF, PsaH1, PsaL, psaE2, psaD1, psaK, psaI, PsaI, PsaH, PsaE, PsaD, PsaN, petA, petB, petD, petG, petL, PETN, petM, petC, petN, nda2, ARH1, petH, fpr, cooH, cooU, cooX, cooL, cooK, cooM, echA, echB, echC, echD, echE, echF, mbhN, mbhM, mbhL, mbhK, mbhJ, mbhA, mbhB, mbhC, mbhD, mbhE, mbhF, mbhG, mbhH, mbhI, HYDA1

Identifier: PWY-7731
Synonyms: photosynthetic hydrogen generation
Pathway class: Hydrogen Production
Sub-pathways: hydrogen production VIII; photosynthesis light reactions
Expected taxonomic range: Chlorophyta; Cyanobacteriota
Key reactions: photosystem II; photosystem I
